ferroheme d1 (cpd33242) in ModelSEED biochemistry

formula C34H26FeN4O10, charge -4, mass 706.447; SMILES Cc1c(/C=C/C(=O)[O-])c2[n]3c1C=C1[N+]4=C(C=C5[N+]6=C(C=c7c(C)c(CCC(=O)[O-])c([n]7[Fe-2]346)=C2)C(=O)[C@]5(C)CC(=O)[O-])C(=O)[C@]1(C)CC(=O)[O-]; InChIKey LXIQCLMFNUTYCA-JVLDOGSASA-K

Synonyms: [(2E)-3-[(7R,12R)-18-(2-carboxylatoethyl)-7,12-bis(carboxylatomethyl)-3,7,12,17-tetramethyl-8,13-dioxo-7,8,12,13-tetrahydroporphyrin-2-yl-kappa(4)N(21),N(22),N(23),N(24)]prop-2-enoato(6-)]iron; ferroheme d1 tetraanion; ferroheme d1 tetracarboxylate; haem d1(4-); heme d1; {3-[18-(2-carboxylatoethyl)-7,12-bis(carboxylatomethyl)-3,7,12,17-tetramethyl-8,13-dioxo-7,8,12,13-tetrahydroporphyrin-2-yl--kappa(4)N(21),N(22),N(23),N(24)]acrylato(6-)}iron

MetaCyc CPD-17059, Heme-d1; ChEBI 60549

Formed in:
- Acceptor + pre-heme d1 <=> Donor-H2 + ferroheme d1 (rxn46557)
- Sulfur-Acceptors + dihydro-heme d1 <=> 2 H+ + Donor-H2 + ferroheme d1 (rxn54113)